Cysteine dioxygenase type 1 (CDO1, UniProt Q16878)

Organism: Homo sapiens
Cofactors: Fe2+
EC: 1.13.11.20

Function:
Initiates several important metabolic pathways related to pyruvate and several sulfurate compounds including sulfate, hypotaurine and taurine. Critical regulator of cellular cysteine concentrations. Has an important role in maintaining the hepatic concentation of intracellular free cysteine within a proper narrow range.

Reactions catalysed:
L-Cysteine + Oxygen => 3-Sulfinoalanine